# Transferred to 1.14.21.6
EC 1.3.3.2
Class: Oxidoreductases > Acting on the CH-CH group of donors > With oxygen as acceptor

Comment:
- Transferred entry: now EC 1.14.21.6, lathosterol oxidase. NAD(P)H had not been included previously, so enzyme had to be reclassified

History:
- EC 1.3.3.2 created 1972, deleted 2005
